A compound

[Properties]
Formula: C10H16N4O3
Exact mass: 240.1222
Mol weight: 240.26

[Reactions]
ATP + L-Histidine + 4-Aminobutanoate <=> ADP + Orthophosphate + this compound (R01991, EC 6.3.2.11)
this compound + H2O <=> 4-Aminobutanoate + L-Histidine (R01992, EC 3.4.13.18, 3.4.13.20)

[Pathways]
Arginine and proline metabolism (map00330)
Metabolic pathways (map01100)

Name of this compound: Homocarnosine
KEGG compound C00884
Also called: L-Homocarnosine; gamma-Aminobutyryl histidine; N-(4-Amino-1-oxobutyryl)histidine

[Cross-references]
CAS: 3650-73-5
PubChem: 4140
NIKKAJI: J14.557B
